(R)-pantothenate biosynthesis in Mycobacterium leprae (strain Br4923)

Class: Cofactor biosynthesis

Sub-pathway: beta-alanine from L-aspartate
Step 1 of 1: Aspartate 1-decarboxylase, gene panD (MLBr00231), UniProt B8ZU50, EC 4.1.1.11
  L-aspartate + H(+) = beta-alanine + CO2 [RHEA:19497]
  Cofactors: pyruvate
  Location: Cytoplasm
  Evidence for the pathway: by sequence model
